Curated chemical-gene interactions, Comparative Toxicogenomics Database
Organism: Homo sapiens

The compound results in decreased expression of protein:
- AAMP, AARS1, ABAT, ACADM, ADSL, AKAP1, AKR1C3, ALDH18A1, ANXA11, ANXA2, ARCN1, ARHGAP1, ATP6V1B2, BAG2, CALD1, CAMK2D, CBR1, CCT6A, CD59, CDC42, CENPV, CLTC, COX4I1, CPNE1, CTNNBL1, DCTN1, DCXR, DDX1, DDX39B, DYNLL1, EBNA1BP2, EEF1A1, EFHD2, EIF2S3, EIF3K, EIF5AL1, EPS8L2, ESYT1, FARSA, FDPS, FGA, GPT2, GRHPR, HADHA, HGD, HNRNPD, HNRNPH2, HNRNPR, HSPA1A, IMMT, IPO4, IPO5, IQGAP1, LAMTOR1, MACROH2A1, MAPK1, MIF, MTCH2, MVP, NAP1L1, NARS1, NASP, NEU1, NIFK, P3H1, PARK7, PARP1, PC, PDHB, PHGDH, PNN, PRDX3, PSMA5, PSMC2, PSMC3, PSMC4, QARS1, RAB14, RAB5C, RAN, RANGAP1, RBBP7, RBM8A, RCC1, RHOA, RPL18, RPL22, RPL23, RPL24, RPL30, RPN2, RPS16, RPS20, RPS5, RTN4, SEC23A, SERPINH1, SON, SRP14, SRSF7, SSB, SSR4, SUGT1, SULT1A3, SULT1A4, SYNCRIP, TARS1, TPD52L2, TRAP1, TST, TUBA1C, TUBB2B, TUFM, TWF1, UBE2N, UGGT1, UQCRC1, XPO5 (PMID 32044396)

The compound results in increased expression of protein:
- ANXA6, CALM1, CPT1A, EHD1, HNRNPA2B1, HSPB1, IARS2, KHSRP, KRT19, PA2G4, PAK2, PRDX1, RPL3, TJP2, TRIM28, ZYX (PMID 32044396)

The compound results in increased expression of protein modified form:
- MAP1LC3B (PMID 32044396)

Effects on cell and tissue processes:
- the compound results in increased cysteine-type endopeptidase activity involved in execution phase of apoptosis, in Hep G2 Cells (PMID 32044396)
- the compound results in increased lysosomal lumen acidification, in Hep G2 Cells (PMID 32044396)
- [concanamycin A results in decreased lysosomal lumen acidification] which results in decreased susceptibility to the compound, in Hep G2 Cells (PMID 32044396)
- [concanamycin A results in increased lysosomal lumen pH elevation] which results in decreased susceptibility to the compound, in Hep G2 Cells (PMID 32044396)
- the compound results in increased negative regulation of autophagosome maturation, in Hep G2 Cells (PMID 32044396)
- the compound results in increased negative regulation of cell population proliferation, in Hep G2 Cells (PMID 32044396)
- the compound results in increased negative regulation of lysosomal protein catabolic process, in Hep G2 Cells (PMID 32044396)
- the compound results in increased positive regulation of cell death, in Hep G2 Cells (PMID 32044396)
- the compound results in increased positive regulation of macropinocytosis, in Hep G2 Cells (PMID 32044396)
- the compound results in increased positive regulation of organelle assembly, in Hep G2 Cells, Lysosomes (PMID 32044396)
- the compound results in increased positive regulation of organelle assembly, in Hep G2 Cells, Endosomes (PMID 32044396)
- the compound results in increased positive regulation of organelle assembly, in Hep G2 Cells, Vacuoles (PMID 32044396)

Compound: 2-amino-14,16-dimethyloctadecan-3-ol (MeSH C507616)
